Type: protein
Organism: Homo sapiens

Targets:
[this protein] is a component of CORVET tethering complex (complex). PMID 23351085
[this protein] is a component of HOPS tethering complex (complex). PMID 23351085

Regulator: VPS33A
Identifier: Q96AX1
Protein name: Vacuolar protein sorting-associated protein 33A